# LacR regulon

Organism: Streptococcus gallolyticus UCN34
Source: RegPrecise 3
Regulator type: Transcription factor
Regulation mode: repressor
Size: 15 genes in 4 operons
Method: comparative genomics reconstruction; positions are relative to the first gene's start codon

Regulated operons:
Operon lacT-lacF-lacE-lacG
  Site: AAAACAAAA-(1)-AATAAACAA at -197 (score 7.8)
  lacT (GALLO_1046): Lactose utilization transcriptional antiterminator LacT, BglG family
  lacF (GALLO_1047): Lactose-specific PTS, EIIA component (EC 2.7.1.69)
  lacE (GALLO_1048): Lactose-specific PTS, EIIBC component (EC 2.7.1.69)
  lacG (GALLO_1049): 6-phospho-beta-galactosidase (EC 3.2.1.85)
Operon lacT-lacG-lacF
  Sites: AATAAACAA-(1)-AAAAATCAA at -194 (score 8.2); AAAAATCAA-(1)-AAAATACAA at -184 (score 7.5)
  lacT (GALLO_0185): Lactose utilization transcriptional antiterminator LacT, BglG family
  lacG (GALLO_0186): 6-phospho-beta-galactosidase (EC 3.2.1.85)
  lacF (GALLO_0187): Lactose-specific PTS, EIIA component (EC 2.7.1.69)
Operon lacA-lacB-lacC-lacD-gatA-gatB-gatC
  Sites: AACATAAAA-(1)-AACAAACAA at -136 (score 8.2); AACAAACAA-(1)-ATTAAAAAA at -126 (score 8.2); ATTAAAAAA-(1)-ATTAAACAA at -116 (score 7.5)
  lacA (GALLO_0177): Galactose-6-phosphate isomerase, LacA subunit (EC 5.3.1.26)
  lacB (GALLO_0178): Galactose-6-phosphate isomerase, LacB subunit (EC 5.3.1.26)
  lacC (GALLO_0179): Tagatose-6-phosphate kinase (EC 2.7.1.144)
  lacD (GALLO_0180): Tagatose 1,6-diphosphate aldolase (EC 4.1.2.40)
  gatA (GALLO_0181): Galactose-specific PTS, EIIA component (EC 2.7.1.69)
  gatB (GALLO_0182): Galactose-specific PTS, EIIB component (EC 2.7.1.69)
  gatC (GALLO_0183): Galactose-specific PTS, EIIC component (EC 2.7.1.69)
Operon lacR
  Sites: TTTTTTAAT-(1)-TTGTTTGTT at -201 (score -1.1); TTGTTTGTT-(1)-TTTTATGTT at -191 (score -1.6)
  lacR (GALLO_0176): Lactose utilization transcriptional regulator LacR, DeoR family

Biological process: Lactose utilization; Galactose utilization
Effector: D-galactose-6-phosphate
Regulator family: DeoR
Regulator locus tag: GALLO_0176
Regulog: LacR - Streptococcaceae
